Candidate Homo sapiens genes, from OCR of the figure and alias matching: RAC1, SOX2, NEDD9, HIF1A

Caption: Illustration of the mechanism of SOX2 promotion of breast cancer cell migration. SOX2 potentiates breast cancer cell migration under hypoxia by supporting NEDD9 expression and leading to the activation of NEDD9 downstream effector HIF-1α signaling pathway. NEDD9 maintains HIF-1α protein stability under hypoxia, at least in part, in a Rac1-dependent manner
Paper: SOX2 promotes hypoxia-induced breast cancer cell migration by inducing NEDD9 expression and subsequent activation of Rac1/HIF-1α signaling. Yueyuan Wang, et al. Cell Mol Biol Lett. 2019;24:55. PMC6704701, F6
Pathway figure: Illustration of the mechanism of SOX2 promotion of breast cancer cell migration
